# katE to yxiS operon

Organism: Bacillus subtilis 168
Source: SubtiWiki

Genes in order:
1. katE (BSU_39050): catalase 2
2. yxiS (BSU_39040): unknown

Sigma factor: sigB
